Relations of Homo sapiens RASAL2 in PhosphoSitePlus, through Pathway Commons

RASAL2 has its phosphorylation controlled by PRKAA1 [PMID 33563064].